Curated lipid reactions of one Clostridium perfringens str. 13 enzyme (SwissLipids):

- taurocholate + H2O => cholate + taurine [RHEA:47110]
- H2O + glycocholate => cholate + glycine [RHEA:19354]

Name of this entry: cbh (Bile salt hydrolase/transferase, P54965), Clostridium perfringens str. 13.